Glycolysis in Bacillus anthracis (strain CDC 684 / NRRL 3495)

Class: Carbohydrate degradation

Sub-pathway: D-glyceraldehyde 3-phosphate and glycerone phosphate from D-glucose
Step 3 of 4: ATP-dependent 6-phosphofructokinase, gene pfkA (BAMEG_4875), UniProt C3L8X8, EC 2.7.1.11
  beta-D-fructose 6-phosphate + ATP = beta-D-fructose 1,6-bisphosphate + ADP + H(+) [RHEA:16109]
  Cofactors: Mg(2+)
  Regulation: Allosterically activated by ADP and other diphosphonucleosides, and allosterically inhibited by phosphoenolpyruvate.
  Location: Cytoplasm
  Evidence for the pathway: by sequence model

Sub-pathway: pyruvate from D-glyceraldehyde 3-phosphate
Step 2 of 5: Phosphoglycerate kinase, gene pgk (BAMEG_5420), UniProt C3LDI3, EC 2.7.2.3
  (2R)-3-phosphoglycerate + ATP = (2R)-3-phospho-glyceroyl phosphate + ADP [RHEA:14801]
  Location: Cytoplasm
  Evidence for the pathway: by sequence model
Step 3 of 5: 2,3-bisphosphoglycerate-dependent phosphoglycerate mutase, gene gpmA (BAMEG_2113), UniProt C3LIE5, EC 5.4.2.11
  (2R)-2-phosphoglycerate = (2R)-3-phosphoglycerate [RHEA:15901]
  Evidence for the pathway: by sequence model
Step 4 of 5: Enolase, gene eno (BAMEG_5417), UniProt C3LDI0, EC 4.2.1.11
  (2R)-2-phosphoglycerate = phosphoenolpyruvate + H2O [RHEA:10164]
  Cofactors: Mg(2+)
  Location: Cytoplasm. Secreted. Cell surface
  Evidence for the pathway: by sequence model
